S-(2,4-dinitrophenyl)glutathione(1-) (Homo sapiens): relations recorded in HumanCyc
These relations were computed from reaction records, so a cited paper may support only one of the underlying steps.

S-(2,4-dinitrophenyl)glutathione(1-) is produced from 1-chloro-2,4-dinitrobenzene [PMID 8182750, 8203914, 8331657, 8431482, 9551553, 9839448 and 16 more]; glutathionate(1-) [PMID 8182750, 8203914, 8331657, 8431482, 9551553, 9839448 and 15 more].